Possible Homo sapiens genes, matched automatically to the figure's text: ACE, IGF1, SMAD2, SMAD3, RHEB, MTOR
Possible Mus musculus genes, matched automatically to the figure's text: Ace, Smad2, Smad3, Rheb, Mtor

Caption: Myostatin signals through the ActRIIB-ALK4/5 heterodimer activate Smad2/3 with blocking of MyoD transactivation in an autoregulatory feedback loop. In addition, Smad3 sequesters MyoD in the cytoplasm to prevent it from entering the nucleus and activating the stem cell population. Recent findings [, ] have suggested that myostatin-Smad pathway inhibits protein synthesis probably due to blocking the functional role of Akt. Supplementation with ursolic acid upregulates the amount of IGF-I and insulin and then stimulates protein synthesis by activating Akt/mTOR/p70S6K pathway []. Treatment with ACE inhibitor also enhances IGF-I level in muscle. Amino acid supplementation enhances protein synthesis by stimulating mTOR []. Akt blocks the nuclear translocation of FOXO to inhibit the expression of Atrogin-1 and MuRF1 and the consequent protein degradation. Proteasome inhibitors combat the ubiquitin-proteasome signaling activated by these atrogenes. In cachexic muscle, supplementation with EPA downregulates the amount of TNF-α and NF-κB [, ]. Endurance exercise increases the amount of PGC-1α through calcineurin- or CaMK-dependent signaling []. Both activated PGC-1α, and cyclophilin inhibitor protects several mitochondrial disorders (apoptosis, oxidative damage, etc.) elicited by the increase in NF-κB and Bax and/or the decrease in Bcl-2 in senescent muscle. ACE; angiotensin-converting enzyme, ActRIIB; activin receptor IIB, ALK4/5; activin-like kinase 4/5, CaMK; calmodulin kinase, eIF4E; eukaryotic initiation factor 4E, EPA; eicosapentaenoic acid, FOXO; Forkhead box O, IGF-I; insulin-like growth factor-I, IKK; inhibitor of κB kinase, mTOR; mammalian target of rapamycin, MuRF1; muscle ring-finger protein 1, NF-κB; nuclear factor of kappa B, PGC-1α; peroxisome proliferator-activated receptor γ coactivator α, PI3-K; phosphatidylinositol 3-kinase, Rheb; Ras homolog enriched in brain, TNF-α; tumor nectosis factor-α, TORC1; a component of TOR-signaling complex 1.
Paper: Novel Intriguing Strategies Attenuating to Sarcopenia. Kunihiro Sakuma, et al. J Aging Res. 2012;2012:251217. PMC3303581, F1
Pathway figure: Myostatin signals through the ActRIIB-ALK4/5 heterodimer activate Smad2/3 with blocking of MyoD transactivation in an autoregulatory feedback loop
